Pentose and glucuronate interconversions in Saccharomyces cerevisiae S288C
Subsystem of Smallbone2013 - Yeast metabolic model with modular rate law, merged with Pritchard 2002 (BioModels BIOMD0000000473), a genome-scale metabolic model of Saccharomyces cerevisiae S288C. It holds 2 reactions.
The model assigns no subsystems; reactions are grouped by the KEGG pathway of their KEGG reaction, so a group may be only a fragment of its pathway.

reaction | equation | compartment | EC | gene rule | PMID
r_0984: ribulose 5-phosphate 3-epimerase | D-ribulose 5-phosphate ⇌ D-xylulose 5-phosphate | cell | - | - | -
r_1084: UTP-glucose-1-phosphate uridylyltransferase | D-glucose 1-phosphate + UTP ⇌ diphosphate + UDP-D-glucose | cell | - | - | -